Caption: A schematic representation of the pantothenate biosynthetic pathway in S. enterica.
Paper: Thiamine biosynthesis can be used to dissect metabolic integration. Mark J. Koenigsknecht, et al. Trends Microbiol. ;18(6):240-247. PMC2906612, F2
Pathway figure: Thiamine biosynthesis can be used to dissect metabolic integration
